Organisms with evidence: Streptomyces arginensis, Pseudomonas syringae pv. syringae
Source: MetaCyc
The source copy stores no step order; order and directions below are inferred from shared metabolites.

Reaction steps:
1. L-arginine + 2-oxoglutarate <=> L-glutamate + 5-guanidino-2-oxopentanoate (EC 2.6.1.-)
   enzyme: arginine-α-ketoglutarate transaminase, gene not recorded (protein arginine-α-ketoglutarate transaminase subunit); cofactors: pyridoxal 5'-phosphate; inhibited by p-chloromercuribenzoate, phenylhydrazine, Hg2+
   enzyme: L-arginine transaminase [Streptomyces arginensis], encoded by argM (M1T1K4)
2. S-adenosyl-L-methionine + 5-guanidino-2-oxopentanoate => H+ + 5-guanidino-3-methyl-2-oxopentanoate + S-adenosyl-L-homocysteine (EC 2.1.1.243)
   enzyme: 2-ketoarginine methyltransferase [Streptomyces arginensis], encoded by argN (M1T9N7)
   enzyme: 2-ketoarginine:SAM methyltransferase, gene not recorded
   enzyme: 2-ketoarginine:SAM methyltransferase [Pseudomonas syringae], encoded by mrsA
3. 5-guanidino-3-methyl-2-oxopentanoate + L-aspartate <=> 3-methylarginine + oxaloacetate (EC 2.6.1.-)
   enzyme: 5-guanidino-3-methyl-2-oxo-pentanoate aminotransferase, gene not recorded
   enzyme: 5-guanidino-3-methyl-2-oxo-pentanoate aminotransferase [Pseudomonas syringae], encoded by mrsB

Genes (4): argM, argN, mrsA, mrsB

The pathway described above is: 3-methylarginine biosynthesis

Identifier: PWY-6511
Pathway class: Antibiotic Biosynthesis
Expected taxonomic range: Bacteria
